Role and Therapeutic Perspectives of Sirtuin 3 in Cancer Metabolism Reprogramming, Metastasis, and Chemoresistance
The Role and Therapeutic Perspectives of Sirtuin 3 in Cancer Metabolism Reprogramming, Metastasis, and Chemoresistance. QingYi Zhao, et al. Front Oncol. 2022;12:910963. PMC9272524, F4

Signaling functions of SIRT3 relevant to cancer chemoresistance. As a tumor-suppressing protein, SIRT3 not only deacetylates MnSOD and p53 but also regulates the mito-COX-2/p-Drp1Ser616pathway, SIRT3/GSTP1/JNK pathway, FOXO3α/CDT1 pathway, and mitochondrial fission to enhance chemotherapy drugs sensitivity of cancer. As a tumor-promoting protein, SIRT3 scavenges the oxidant products by deacetylating SOD2, MnSOD, and PGC-1α, and activates UPRmt to promote chemotherapy drugs resistance to cancer.
